Complex: SBNO1-TEAD4-YAP1 complex
Species: Homo sapiens
Database: CORUM
Functions: embryo development
Cell line: 293T cells
Purification: coimmunoprecipitation
Reference: PMID 28401892

Subunits (3):
- SBNO1 (strawberry notch homolog 1): Protein strawberry notch homolog 1
- TEAD4 (TEA domain transcription factor 4): Transcriptional enhancer factor TEF-3
- YAP1 (Yes1 associated transcriptional regulator): Transcriptional coactivator YAP1
